Organism: Bacillales
Source: RegPrecise 3
Regulator type: Transcription factor
Regulation mode: repressor
Genomes: Bacillus clausii KSM-K16 (9 genes); Oceanobacillus iheyensis HTE831 (15 genes); Bacillus subtilis subsp. subtilis str. 168 (15 genes); Bacillus cereus ATCC 14579 (17 genes); Geobacillus kaustophilus HTA426 (10 genes); Bacillus halodurans C-125 (11 genes); Bacillus licheniformis DSM 13 (17 genes); Bacillus pumilus SAFR-032 (11 genes); Paenibacillus sp. JDR-2 (13 genes); Bacillus amyloliquefaciens FZB42 (18 genes); Anoxybacillus flavithermus WK1 (12 genes)
Most common sites: TTATAATTATTATAA, TGATAATTATTATCA, TTATAATCATTATAA, TTATAATCATTCTAA, TTATAATAATTATAA, TTATAATAATTATAG

Regulated gene orthologs, most conserved first:
- perR (Transcriptional regulator of peroxide stress response, Fur family): 11 of 11 genomes (ABC1322, OB0905, BSU08730, BC0518, GK0478, BH0951, BLi00900, BPUM_0827, Pjdr2_1094, RBAM_008820, Aflv_0369)
- fur (Transcriptional regulator for iron transport and metabolism): 11 of 11 genomes (ABC1780, OB1849, BSU23520, BC4091, GK2317, BH1527, BLi02503, BPUM_2084, Pjdr2_1270, RBAM_021640, Aflv_0995)
- hemA (Glutamyl-tRNA reductase (EC 1.2.1.70)): 9 of 11 genomes (ABC2632, OB2070, BSU28170, BC4473, BH3048, BLi02947, BPUM_2458, Pjdr2_4440, RBAM_025230)
- hemX (HemX protein, negative effector of steady-state concentration of glutamyl-tRNA reductase): 9 of 11 genomes (ABC2631, OB2069, BSU28160, BC4472, BH3047, BLi02946, BPUM_2457, Pjdr2_4439, RBAM_025220)
- hemC (Porphobilinogen deaminase (EC 2.5.1.61)): 9 of 11 genomes (ABC2630, OB2068, BSU28150, BC4471, BH3046, BLi02945, BPUM_2456, Pjdr2_4437, RBAM_025210)
- hemD (Uroporphyrinogen-III synthase (EC 4.2.1.75)): 9 of 11 genomes (ABC2629, OB2067, BSU28140, BC4470, BH3045, BLi02944, BPUM_2455, Pjdr2_4436, RBAM_025200)
- hemB (Delta-aminolevulinic acid dehydratase (EC 4.2.1.24)): 9 of 11 genomes (ABC2628, OB2066, BSU28130, BC4469, BH3044, BLi02943, BPUM_2454, Pjdr2_4435, RBAM_025190)
- hemL (Glutamate-1-semialdehyde aminotransferase (EC 5.4.3.8)): 9 of 11 genomes (ABC2627, OB2065, BSU28120, BC4468, BH3043, BLi02942, BPUM_2453, Pjdr2_4434, RBAM_025180)
- spxA (Transcriptional regulator): 8 of 11 genomes (OB1213, BSU11500, BC1188, GK0817, BLi01238, BPUM_1077, RBAM_011500, Aflv_2127)
- zosA (Zn(2+)-translocating P-type ATPase): 7 of 11 genomes (ABC3349, BSU13850, BC0453, BH0744, BLi01593, BPUM_1275, RBAM_013620)
- ypzK (GCN5-related N-acetyltransferase (GNAT) domain protein): 6 of 11 genomes (OB1830, BC4060, GK2293, BLi02471, BPUM_2058, Aflv_1019)
- ahpC (Alkyl hydroperoxide reductase protein C (EC 1.6.4.-)): 6 of 11 genomes (BSU40090, BC0377, GK2575, BLi04291, RBAM_036960, Aflv_2773)
- ahpF (Alkyl hydroperoxide reductase protein F (EC 1.6.4.-)): 6 of 11 genomes (BSU40100, BC0376, GK2574, BLi04292, RBAM_036970, Aflv_2772)
- yeiH (Putative membrane protein YeiH): 4 of 11 genomes (OB3406, BC5174, GK0890, Pjdr2_5937)
- katA (Catalase (EC 1.11.1.6)): 4 of 11 genomes (OB0633, BSU08820, BLi04113, RBAM_009090)
- mrgA (Metalloregulation DNA-binding stress protein): 4 of 11 genomes (BSU32990, BC5044, BLi03480, RBAM_030100)
- yjdI (Hypothetical protein): 3 of 11 genomes (BC3316, RBAM_024230, Aflv_2797)
- plsC (1-acyl-sn-glycerol-3-phosphate acyltransferase (EC 2.3.1.51)): 3 of 11 genomes (BC0228, BLi01022, RBAM_009770)
- czcD (Co/Zn/Cd efflux system component): 3 of 11 genomes (GK2881, Pjdr2_4210, Aflv_0372)
- yybE (Transcriptional regulator, LysR family): 2 of 11 genomes (BLi02845, RBAM_024240)
- yoaA (Uncharacterized N-acetyltransferase): 1 of 11 genomes (OB2645)
- yozI (Hypothetical protein): 1 of 11 genomes (BSU18870)
- BH3116 (Metal-dependent hydrolase): 1 of 11 genomes (BH3116)
- yxbB (SAM-dependent methyltransferase (EC 2.1.1.-)): 1 of 11 genomes (BH1951)
- trxB (Thioredoxin reductase): 1 of 11 genomes (Pjdr2_0784)
- yhcT (Putative RNA pseudouridine synthase): 1 of 11 genomes (Pjdr2_4433)

Regulog: PerR - Bacillales
Biological process: Oxidative stress response; Peroxide stress response
Effector: Hydrogen peroxide; Manganese ion, (Mn2+); Iron ion, (Fe2+)
Regulator family: FUR
